Tetrahydrofolate interconversion in Escherichia coli (strain 55989 / EAEC)

Class: One-carbon metabolism

Member: Bifunctional protein FolD, gene folD (EC55989_0543), UniProt B7L7F6, EC 1.5.1.5, 3.5.4.9
  (6R)-5,10-methylene-5,6,7,8-tetrahydrofolate + NADP(+) = (6R)-5,10-methenyltetrahydrofolate + NADPH [RHEA:22812]
  (6R)-5,10-methenyltetrahydrofolate + H2O = (6R)-10-formyltetrahydrofolate + H(+) [RHEA:23700]
  Evidence for the pathway: by sequence model
Member: Serine hydroxymethyltransferase, gene glyA (EC55989_2837), UniProt B7LDE3, EC 2.1.2.1
  (6R)-5,10-methylene-5,6,7,8-tetrahydrofolate + glycine + H2O = (6S)-5,6,7,8-tetrahydrofolate + L-serine [RHEA:15481]
  Cofactors: pyridoxal 5'-phosphate
  Location: Cytoplasm
  Evidence for the pathway: by sequence model
